Regulator: STAG2
Type: protein
Organism: Homo sapiens
Identifier: Q8N3U4
Protein name: Cohesin subunit SA-2

Targets:
1. STAG2 up-regulates CD69 (indirect). PMID 14660624
2. STAG2 up-regulates TNF (indirect). PMID 14660624
3. STAG2 stabilizes RAD21 by binding. PMID 28430577